Reaction class: C1a-C6a:*+*-O6a+O6a:C8y-C8y
KEGG reaction class RC02260 (atom-type changes at the reaction centre, the different atoms and the matched atoms)

Substrate-product pairs
Thymine / Uracil 5-carboxylate
2,6-Dimethylaniline / 2-Amino-3-methylbenzoate
4-Hydroxy-3-methylbenzoate / 4-Hydroxyisophthalate

Reactions
2,6-Dimethylaniline <=> 2-Amino-3-methylbenzoate (R08302)
4-Hydroxy-3-methylbenzoate <=> 4-Hydroxyisophthalate (R11196)
Thymine + 3 2-Oxoglutarate + 3 Oxygen <=> Uracil 5-carboxylate + 3 Succinate + 3 CO2 + H2O (R13717)

Pathways
Toluene degradation (rn00623)
Drug metabolism - cytochrome P450 (rn00982)
Microbial metabolism in diverse environments (rn01120)
